Curated chemical-gene interactions, Comparative Toxicogenomics Database
Organism: Rattus norvegicus

Interactions in context:
- CYP2E1 protein results in increased chemical synthesis of the compound (PMID 28438436)
- [CYP2E1 protein results in increased metabolism of Chlorzoxazone] which results in increased chemical synthesis of the compound (PMID 28438436)
- [Dextran Sulfate results in decreased activity of CYP2E1 protein] which results in decreased chemical synthesis of the compound (PMID 28438436)

Effects on cell and tissue processes:
- [[mHA11 affects xenobiotic metabolic process] which results in decreased metabolism of Chlorzoxazone] which results in decreased abundance of the compound, in Microsomes, Liver (PMID 31145889)

Compound: 6-hydroxychlorzoxazone (MeSH C039289)
